Curated chemical-gene interactions, Comparative Toxicogenomics Database
Organism: Mus musculus

Interactions in context:
- [1-Methyl-3-isobutylxanthine co-treated with butylbenzyl phthalate co-treated with INS protein] results in increased abundance of the compound analog (PMID 26820058)

Compound: undecane (MeSH C022884)
